# cyclic GMP-AMP synthase
EC 2.7.7.86
Class: Transferases > Transferring phosphorus-containing groups > Nucleotidyltransferases
Systematic name: ATP:GTP adenylyltransferase (cyclizing)
Also called: cGAMP synthase; cGAS

## Reaction
* ATP + GTP = 2 diphosphate + cyclic Gp(2'-5')Ap(3'-5') (overall reaction)
* (1a) ATP + GTP = pppGp(2'-5')A + diphosphate
* (1b) pppGp(2'-5')A = cyclic Gp(2'-5')Ap(3'-5') + diphosphate

## Reactions in KEGG
* ATP + GTP <=> 2 Diphosphate + Cyclic GMP-AMP (R10462)

## Substrates
* ATP; GTP; pppGp(2'-5')A

## Products
* diphosphate; cyclic Gp(2'-5')Ap(3'-5'); pppGp(2'-5')A

## Comment
* Cyclic Gp(2'-5')Ap(3'-5') is a signalling molecule in mammalian cells that triggers the production of type I interferons and other cytokines.

## Orthologs
* cyclic GMP-AMP synthase (CGAS, MB21D1, K17834): human CGAS

## History
* EC 2.7.7.86 created 2013, modified 2014

## References
* Sun L et al. Cyclic GMP-AMP synthase is a cytosolic DNA sensor that activates the type I interferon pathway. Science 339:786-91 (2013) PMID:23258413
* Ablasser A et al. cGAS produces a 2'-5'-linked cyclic dinucleotide second messenger that activates  STING. Nature 498:380-4 (2013) PMID:23722158
